SSH1 (Homo sapiens): relations recorded in HumanCyc
Pathway Commons derived these pairs by rule from the database's reactions. Any PMIDs belong to those reactions, and may not test the pair.

SSH1 catalyses a step that precedes the step catalysed by GALNT1 [PMID 7592619, 8690719]; GALNT10; GALNT11; GALNT12; GALNT13; GALNT14; GALNT15; GALNT16; GALNT17; GALNT18; GALNT2; GALNT3; GALNT4; GALNT5; GALNT6; GALNT7; GALNT8; GALNT9; GALNTL6; OGT [PMID 2137449]; SELENOO [PMID 30270044]; TPST1 [PMID 9501187]; TPST2.